# 6-phospho-beta-glucosidase (chbF, b1734, UniProt P17411); also called Cellobiose-6-phosphate hydrolase, Phospho-chitobiase

Organism: Escherichia coli K-12 MG1655
EC: 3.2.1.86
Location: Cytoplasmic
General function: Involved in hydrolase activity, hydrolyzing O-glycosyl compounds
Specific function: Hydrolyzes a wide variety of P-beta-glucosides including cellobiose-6P, salicin-6P, arbutin-6P, gentiobiose-6P, methyl- beta-glucoside-6P and p-nitrophenyl-beta-D-glucopyranoside-6P. Is also able to hydrolyze phospho-N,N'-diacetylchitobiose

## Reactions
N'-monoacetylchitobiose-6'-phosphate + Water => N-Acetyl-D-Glucosamine 6-Phosphate + Glucosamine

## Metabolites
6-Phospho-beta-D-glucosyl-(1,4)-D-glucose; Arbutin 6-phosphate; b-D-Glucose; beta-D-Glucose 6-phosphate; Cellobiose-6-phosphate; D-Glucose; Diacetylchitobiose-6-phosphate; Glucose 6-phosphate; Hydroquinone; N-Acetyl-D-glucosamine; N-Acetyl-D-Glucosamine 6-Phosphate; Water

## Gene Ontology
Function: catalytic activity; hydrolase activity; hydrolase activity, acting on glycosyl bonds; hydrolase activity, hydrolyzing O-glycosyl compounds
Process: carbohydrate metabolic process; metabolic process; primary metabolic process

## References
PMID 9097039, PMID 9278503, PMID 8121401, PMID 16738553, PMID 9405618, PMID 10913117, PMID 2179047, PMID 10572139